Automatic matches of the figure's words to Drosophila melanogaster gene names (unchecked): PGRP-LC, key, bap, hyd, osa, Bap55, akirin, AttD, PGRP-LB, AttA, AttC, Fadd, imd, Diap2, Dredd

Caption: Model showing the role of Hyd in the expression of the Akirin-dependent genes in the IMD pathway. After activation of the pathway, allowed by the K63-polyUb chains deposition on the complexes IMD and DREDD by the E3-ubiquitin ligase Diap2, Relish is translocated. Hyd is necessary for the K63-polyUb of the NF-κB co-factor Akirin and its interaction with the NF-κB factor Relish. This interaction is crucial for the expression of Akirin-dependent genes (like Attacin-A and Attacin-C), necessary for an adequate innate immune response. DAP-PGN: meso-diaminopimelic acid-type peptidoglycan of Gram-negative bacteria, P-tag: phosphorylation marks.
Paper: Hyd ubiquitinates the NF-κB co-factor Akirin to operate an effective immune response in Drosophila. Alexandre Cammarata-Mouchtouris, et al. PLoS Pathog. 2020 Apr;16(4):e1008458. PMC7205318, F5
Pathway figure: Hyd ubiquitinates the NFKB co-factor Akirin to operate an effective immune response in Drosophila
